# POT1 (3-ketoacyl-CoA thiolase, peroxisomal, P27796), Saccharomyces cerevisiae S288c

Lipid metabolism enzyme curated in SwissLipids (SLP:000001408). Curated reactions: 1.

- hexanoyl-CoA + acetyl-CoA <= 3-oxooctanoyl-CoA + CoA [RHEA:31205]